Caption: Proposed model for JA perception via COI1-JAZ co-receptor complex (A) and crosstalk between phytohormones in the defense signaling pathway (B) (adapted from Wasternack and Hause; Pieterse et al.). (A) During stress and wounding JAZ are recruited by the SCFCOI1 and MYC2 are released thus activating JA-defense genes (positive feedback loop). The newly synthesized JAZ genes during defense response binds to the MYC2 thus repressing the JA-defense genes (negative feedback loop). (B) Herbivorous insects induce JA- and ABA-dependent signaling pathways while necrotrophic pathogens induce JA- and ET-dependent signaling pathways. Solid lines are established interactions, dashed lines are hypothesized interactions, arrows indicate positive effects, and red inhibition lines represent negative effects. JA, Jasmonic acid; JAZ, JASMONATE ZIM DOMAIN; SCFCOI1, SCF-type E3 ubiquitin ligase; MYC2, bHLHzip transcription factor MYC2; ERF1, Ethylene Response Factor 1; ORA59, octadecanoid-responsive Arabidopsis AP2/ERF-domain protein 59; VSP2, VEGETATIVE STORAGE PROTEIN2; PDF1.2, PLANT DEFENSIN1.2.
Paper: Genome-wide characterization of the sorghum JAZ gene family and their responses to phytohormone treatments and aphid infestation. Kumar Shrestha, et al. Sci Rep. 2022;12:3238. PMC8881510, F1
Pathway figure: Genome-wide characterization of the sorghum JAZ gene family and their responses to phytohormone treatments and aphid infestation
